RNA polymerase II transcribes mRNA

Organism: Plasmodium falciparum 3D7
Source: Malaria Parasite Metabolic Pathways (MPMP)

Roles in the map and the genes that fill them:
- AAP4: PF3D7_1318700 (protein aap4)
- CAAT-box DNA binding protein subunit B: PF3D7_1146600 (ooocyst rupture protein 1, putative)
- CCAAT-binding transcription factor: PF3D7_1308100 (CCAAT-binding transcription factor, putative)
- CCAAT-box DNA binding protein: PF3D7_0702300 (sporozoite threonine and asparagine-rich protein); PF3D7_0904300 (conserved protein, unknown function); PF3D7_1449400 (crossover junction endonuclease MUS81, putative)
- CDC73: PF3D7_0520700 (CDC73 domain-containing protein, putative)
- CTD phosphatase (EC 3.1.3.16): PF3D7_1012700 (NLI interacting factor-like phosphatase, putative); PF3D7_1355700 (NLI interacting factor-like phosphatase, putative)
- Elf1: PF3D7_0914600 (transcription elongation factor 1, putative)
- mediator of RNA polymerase ii transcription subunit 10: PF3D7_0705300 (mediator of RNA polymerase ii transcription subunit 10, putative)
- mediator of RNA polymerase II transcription subunit 14: PF3D7_0709300 (mediator of RNA polymerase II transcription subunit 14, putative)
- mediator of RNA polymerase II transcription subunit 6, putative: PF3D7_1469700
- Myb1: PF3D7_1315800 (transcription factor MYB1)
- Nelf1: PF3D7_0713800 (negative elongation factor A, putative)
- phosphorylated ctd interacting factor 1 ww domain-containing protein, putative: PF3D7_0822200
- RNA Pol II (EC 2.7.7.6): PF3D7_0110400 (DNA-directed RNA polymerase II subunit RPB9, putative); PF3D7_0205500 (DNA-directed RNA polymerase II 16 kDa subunit, putative); PF3D7_0208700 (shs2 domain-containing protein, putative); PF3D7_0215700 (DNA-directed RNA polymerase II subunit RPB2); PF3D7_0318200 (DNA-directed RNA polymerase II subunit RPB1); PF3D7_0708100 (DNA-directed RNA polymerases I, II, and III subunit RPABC5, putative); PF3D7_0923000 (DNA-directed RNA polymerase II subunit RPB3); PF3D7_1213700 (DNA-directed RNA polymerases I, II, and III subunit RPABC3, putative); PF3D7_1304900 (DNA-directed RNA polymerase II subunit RPB11, putative); PF3D7_1364800 (DNA-directed RNA polymerases I, II, and III subunit RPABC1, putative)
- RNA Pol II mediator complex subunit 31: PF3D7_1475000 (mediator of RNA polymerase ii transcription subunit 31, putative)
- RNA polymerase II mediator complex protein MED7, putative: PF3D7_0822100 (mediator of RNA polymerase II transcription subunit 7, putative)
- RTR1: PF3D7_0213900 (rtr1 domain-containing protein, putative)
- Spt4: PF3D7_1030000 (transcription elongation factor SPT4, putative)
- Spt5: PF3D7_0610900 (transcription elongation factor SPT5, putative)
- TBP or TFIID: PF3D7_0506200 (TATA-box-binding protein); PF3D7_1428800 (transcription initiation TFIID-like, putative)
- TFIIA: PF3D7_0716400 (transcription initiation factor IIA subunit 1, putative); PF3D7_1250700 (transcription initiation factor iia subunit 2, putative)
- TFIIB: PF3D7_0110800 (transcription initiation factor TFIIB, putative); PF3D7_1244200 (RNA polymerase II transcription factor B subunit 2, putative); PF3D7_1353500 (RNA polymerase II transcription factor B subunit 4, putative)
- TFIIE: PF3D7_0717300 (transcription initiation factor IIE subunit alpha, putative)
- TFIIF-RNA Pol II: PF3D7_1144600 (transcription initiation factor IIF subunit beta, putative)
- TFIIH: PF3D7_1314900 (general transcription factor IIH subunit 2); PF3D7_1441900 (RNA polymerase II transcription factor B subunit 5, putative)
- TFIIS: PF3D7_0206600 (DNA-directed RNA polymerase III subunit RPC10, putative); PF3D7_0407300 (transcription factor, putative); PF3D7_0714500 (transcription elongation factor s-II, putative); PF3D7_1127800 (TFIIS central domain-containing protein, putative)

Category: Genetic Information Processing > Transcription- Biogenesis of RNA
